Pathway: L-arginine biosynthesis
Organism: Escherichia coli O81 (strain ED1a)

Class: Amino-acid biosynthesis

Regulator: Arginine repressor, gene argR (ECED1_3887), UniProt B7N109
  Location: Cytoplasm
  Function: Regulates arginine biosynthesis genes.

Sub-pathway: L-ornithine from N(2)-acetyl-L-ornithine (linear)
Step 1 of 1: Acetylornithine deacetylase, gene argE (ECED1_4662), UniProt B7MR48, EC 3.5.1.16
  N(2)-acetyl-L-ornithine + H2O = L-ornithine + acetate [RHEA:15941]
  Cofactors: Zn(2+), Co(2+), glutathione
  Location: Cytoplasm
  Evidence for the pathway: by sequence model

Sub-pathway: L-arginine from L-ornithine and carbamoyl phosphate
Step 2 of 3: Argininosuccinate synthase, gene argG (ECED1_3831), UniProt B7N0V6, EC 6.3.4.5
  L-citrulline + L-aspartate + ATP = 2-(N(omega)-L-arginino)succinate + AMP + diphosphate + H(+) [RHEA:10932]
  Location: Cytoplasm
  Evidence for the pathway: by sequence model
Step 3 of 3: Argininosuccinate lyase, gene argH (ECED1_4665), UniProt B7MR51, EC 4.3.2.1
  2-(N(omega)-L-arginino)succinate = fumarate + L-arginine [RHEA:24020]
  Location: Cytoplasm
  Evidence for the pathway: by sequence model
